# GalR regulon

Organism: Streptococcus mutans UA159
Source: RegPrecise 3
Regulator type: Transcription factor
Regulation mode: repressor
Size: 4 genes in 2 operons
Method: comparative genomics reconstruction; positions are relative to the first gene's start codon

Regulated operons:
- galK-galT-galE. Site: AAAATTTTAGTAAAAATAT at -81 (score 6.2). Genes: galK (SMU.886): Galactokinase (EC 2.7.1.6); galT (SMU.887): Galactose-1-phosphate uridylyltransferase (EC 2.7.7.10); galE (SMU.888): UDP-glucose 4-epimerase (EC 5.1.3.2).
- galR. Site: AAAATTTTACTAAATTTAT at -63 (score 6.1). Genes: galR (SMU.885): Galactose utilization transcriptional regulator GalR, LacI family.

Biological process: Galactose utilization
Effector: Galactose
Regulator family: LacI
Regulator locus tag: SMU.885
Regulog: GalR - Streptococcaceae
